Organism: Arabidopsis_thaliana
Source: GreenCells
Tissue: cotyledon

Published markers (2):
- AT5G38410: RBCS; https://doi.org/10.1126/sciadv.abg8466
- AT3G22190: IQD5?; https://doi.org/10.1016/j.molp.2020.06.010

Cell type: Pavement cell, cotyledon
